# QIK subfamily
Class: enzyme

Members:
salt inducible kinase 1: SIK1 (salt inducible kinase 1)
salt inducible kinase 2: SIK2 (salt inducible kinase 2)
SIK family kinase 3: SIK3 (SIK family kinase 3)